OptFlux repository model iCac802: Reactions with no subsystem (part 5 of 6)
Organism: Clostridium acetobutylicum ATCC 824
1203 reactions and 665 genes.

819. nadph + h + 3-Oxooctodecanoyl-ACP <==> nadp + 3-Hydroxyoctodecanoyl-ACP (R0960)
   H+ + NADPH + 3-Oxooctodecanoyl-ACP ⇌ NADP + 3-Hydroxyoctodecanoyl-ACP  (cytoplasm)
   Genes: CAC2626 or CAC3462 or CAC3574

820. 3-Hydroxyoctodecanoyl-ACP <==> h2o + trans-Octodec-2-enoyl-ACP (R1307)
   3-Hydroxyoctodecanoyl-ACP ⇌ H2O + trans-Octodec-2-enoyl-ACP  (cytoplasm)
   Genes: CAC3571

821. h + malACP + 4-methyl-pentanoyl-ACP --> co2 + ACP + 6-methyl-3-oxo-heptanoyl-ACP (R0713)
   H+ + Malonyl-acyl-carrierprotein- + 4-methyl-pentanoyl-ACP → CO2 + ACP + 6-methyl-3-oxo-heptanoyl-ACP  (cytoplasm)
   Genes: CAC2008 and CAC3578 or CAC3573 and CAC3578

822. nadph + h + 6-methyl-3-oxo-heptanoyl-ACP <==> nadp + 6-methyl-3-hydroxy-heptanoyl-ACP (R0959)
   H+ + NADPH + 6-methyl-3-oxo-heptanoyl-ACP ⇌ NADP + 6-methyl-3-hydroxy-heptanoyl-ACP  (cytoplasm)
   Genes: CAC2626 or CAC3462 or CAC3574

823. 6-methyl-3-hydroxy-heptanoyl-ACP <==> h2o + 6-methyl-trans-hept-2-enoyl-ACP (R1294)
   6-methyl-3-hydroxy-heptanoyl-ACP ⇌ H2O + 6-methyl-trans-hept-2-enoyl-ACP  (cytoplasm)
   Genes: CAC3571

824. h + decACP + malACP --> co2 + 3oxddACP + ACP (R0714)
   H+ + Malonyl-acyl-carrierprotein- + Decanoyl-ACP → CO2 + ACP + 3-oxododecanoyl-acp  (cytoplasm)
   Genes: CAC2008 and CAC3578 or CAC3573 and CAC3578

825. nadp + 3hddACP <==> nadph + h + 3oxddACP (R0958)
   NADP + D-3-Hydroxydodecanoyl-[acp] ⇌ H+ + NADPH + 3-oxododecanoyl-acp  (cytoplasm)
   Genes: CAC2626 or CAC3462 or CAC3574

826. h + butACP + malACP --> co2 + 3oxhACP + ACP (R0715)
   H+ + Malonyl-acyl-carrierprotein- + Butyryl-ACP → CO2 + ACP + 3-Oxohexanoyl-[acp]  (cytoplasm)
   Genes: CAC2008 and CAC3578 or CAC3573 and CAC3578

827. nadp + 3hhACP <==> nadph + h + 3oxhACP (R0969)
   NADP + D-3-Hydroxyhexanoyl-[acp] ⇌ H+ + NADPH + 3-Oxohexanoyl-[acp]  (cytoplasm)
   Genes: CAC2626 or CAC3462 or CAC3574

828. h + myrsACP + malACP --> co2 + 3oxhdACP + ACP (R0719)
   H+ + Myristoyl-ACP + Malonyl-acyl-carrierprotein- → CO2 + ACP + 3-oxohexadecanoyl-acp  (cytoplasm)
   Genes: CAC2008 and CAC3578 or CAC3573 and CAC3578

829. nadp + 3hpaACP <==> nadph + h + 3oxhdACP (R0971)
   NADP + R-3-hydroxypalmitoyl-acyl-carrierprotein- ⇌ H+ + NADPH + 3-oxohexadecanoyl-acp  (cytoplasm)
   Genes: CAC2626 or CAC3462 or CAC3574

830. h + hexACP + malACP --> co2 + 3oxocACP + ACP (R0720)
   H+ + Malonyl-acyl-carrierprotein- + Hexanoyl-ACP → CO2 + ACP + 3-oxooctanoyl-acp  (cytoplasm)
   Genes: CAC2008 and CAC3578 or CAC3573 and CAC3578

831. nadp + 3hocACP <==> nadph + h + 3oxocACP (R0956)
   NADP + (R)-3-Hydroxyoctanoyl-[acyl-carrier protein] ⇌ H+ + NADPH + 3-oxooctanoyl-acp  (cytoplasm)
   Genes: CAC2626 or CAC3462 or CAC3574

832. h + ddcaACP + malACP --> co2 + 3oxtdACP + ACP (R0722)
   H+ + Dodecanoyl-ACP + Malonyl-acyl-carrierprotein- → CO2 + ACP + 3-oxotetradecanoyl-acp  (cytoplasm)
   Genes: CAC2008 and CAC3578 or CAC3573 and CAC3578

833. nadp + 3htdACP <==> nadph + h + 3oxtdACP (R0965)
   NADP + HMA ⇌ H+ + NADPH + 3-oxotetradecanoyl-acp  (cytoplasm)
   Genes: CAC2626 or CAC3462 or CAC3574

834. h + malACP + 4-methyl-hexanoyl-ACP --> co2 + ACP + 6-methyl-3-oxo-octanoyl-ACP (R0726)
   H+ + Malonyl-acyl-carrierprotein- + 4-methyl-hexanoyl-ACP → CO2 + ACP + 6-methyl-3-oxo-octanoyl-ACP  (cytoplasm)
   Genes: CAC2008 and CAC3578 or CAC3573 and CAC3578

835. nadph + h + 6-methyl-3-oxo-octanoyl-ACP <==> nadp + 6-methyl-3-hydroxy-octanoyl-ACP (R0953)
   H+ + NADPH + 6-methyl-3-oxo-octanoyl-ACP ⇌ NADP + 6-methyl-3-hydroxy-octanoyl-ACP  (cytoplasm)
   Genes: CAC2626 or CAC3462 or CAC3574

836. 6-methyl-3-hydroxy-octanoyl-ACP <==> h2o + 6-methyl-trans-oct-2-enoyl-ACP (R1314)
   6-methyl-3-hydroxy-octanoyl-ACP ⇌ H2O + 6-methyl-trans-oct-2-enoyl-ACP  (cytoplasm)
   Genes: CAC3571

837. nadh + h + 6-methyl-trans-oct-2-enoyl-ACP --> nad + 6-methyl-octanoyl-ACP (R1570)
   NADH + H+ + 6-methyl-trans-oct-2-enoyl-ACP → NAD + 6-methyl-octanoyl-ACP  (cytoplasm)

838. h + malACP + 6-methyl-octanoyl-ACP --> co2 + ACP + 8-methyl-3-oxo-decanoyl-ACP (R0730)
   H+ + Malonyl-acyl-carrierprotein- + 6-methyl-octanoyl-ACP → CO2 + ACP + 8-methyl-3-oxo-decanoyl-ACP  (cytoplasm)
   Genes: CAC2008 and CAC3578 or CAC3573 and CAC3578

839. nadph + h + 8-methyl-3-oxo-decanoyl-ACP <==> nadp + 8-methyl-3-hydroxy-decanoyl-ACP (R0962)
   H+ + NADPH + 8-methyl-3-oxo-decanoyl-ACP ⇌ NADP + 8-methyl-3-hydroxy-decanoyl-ACP  (cytoplasm)
   Genes: CAC2626 or CAC3462 or CAC3574

840. 8-methyl-3-hydroxy-decanoyl-ACP <==> h2o + 8-methyl-trans-dec-2-enoyl-ACP (R1301)
   8-methyl-3-hydroxy-decanoyl-ACP ⇌ H2O + 8-methyl-trans-dec-2-enoyl-ACP  (cytoplasm)
   Genes: CAC3571

841. nadh + h + 8-methyl-trans-dec-2-enoyl-ACP --> nad + 8-methyl-decanoyl-ACP (R1571)
   NADH + H+ + 8-methyl-trans-dec-2-enoyl-ACP → NAD + 8-methyl-decanoyl-ACP  (cytoplasm)

842. h + malACP + 5-methyl-hexanoyl-ACP --> co2 + ACP + 7-methyl-3-oxo-octanoyl-ACP (R0727)
   H+ + Malonyl-acyl-carrierprotein- + 5-methyl-hexanoyl-ACP → CO2 + ACP + 7-methyl-3-oxo-octanoyl-ACP  (cytoplasm)
   Genes: CAC2008 and CAC3578 or CAC3573 and CAC3578

843. nadph + h + 7-methyl-3-oxo-octanoyl-ACP <==> nadp + 7-methyl-3-hydroxy-octanoyl-ACP (R0968)
   H+ + NADPH + 7-methyl-3-oxo-octanoyl-ACP ⇌ NADP + 7-methyl-3-hydroxy-octanoyl-ACP  (cytoplasm)
   Genes: CAC2626 or CAC3462 or CAC3574

844. 7-methyl-3-hydroxy-octanoyl-ACP <==> h2o + 7-methyl-trans-oct-2-enoyl-ACP (R1304)
   7-methyl-3-hydroxy-octanoyl-ACP ⇌ H2O + 7-methyl-trans-oct-2-enoyl-ACP  (cytoplasm)
   Genes: CAC3571

845. nadh + h + 7-methyl-trans-oct-2-enoyl-ACP --> nad + 7-methyl-octanoyl-ACP (R1572)
   NADH + H+ + 7-methyl-trans-oct-2-enoyl-ACP → NAD + 7-methyl-octanoyl-ACP  (cytoplasm)

846. h + malACP + 12-methyl-tridecanoyl-ACP --> co2 + ACP + 14-methyl-3-oxo-pentadecanoyl-ACP (R0728)
   H+ + Malonyl-acyl-carrierprotein- + 12-methyl-tridecanoyl-ACP → CO2 + ACP + 14-methyl-3-oxo-pentadecanoyl-ACP  (cytoplasm)
   Genes: CAC2008 and CAC3578 or CAC3573 and CAC3578

847. nadph + h + 14-methyl-3-oxo-pentadecanoyl-ACP <==> nadp + 14-methyl-3-hydroxy-pentadecanoyl-ACP (R0955)
   H+ + NADPH + 14-methyl-3-oxo-pentadecanoyl-ACP ⇌ NADP + 14-methyl-3-hydroxy-pentadecanoyl-ACP  (cytoplasm)
   Genes: CAC2626 or CAC3462 or CAC3574

848. 14-methyl-3-hydroxy-pentadecanoyl-ACP <==> h2o + 14-methyl-trans-pentadec-2-enoyl-ACP (R1311)
   14-methyl-3-hydroxy-pentadecanoyl-ACP ⇌ H2O + 14-methyl-trans-pentadec-2-enoyl-ACP  (cytoplasm)
   Genes: CAC3571

849. h + malACP + 6-methyl-heptanoyl-ACP --> co2 + ACP + 8-methyl-3-oxo-nonanoyl-ACP (R0731)
   H+ + Malonyl-acyl-carrierprotein- + 6-methyl-heptanoyl-ACP → CO2 + ACP + 8-methyl-3-oxo-nonanoyl-ACP  (cytoplasm)
   Genes: CAC2008 and CAC3578 or CAC3573 and CAC3578

850. nadph + h + 8-methyl-3-oxo-nonanoyl-ACP <==> nadp + 8-methyl-3-hydroxy-nonanoyl-ACP (R0964)
   H+ + NADPH + 8-methyl-3-oxo-nonanoyl-ACP ⇌ NADP + 8-methyl-3-hydroxy-nonanoyl-ACP  (cytoplasm)
   Genes: CAC2626 or CAC3462 or CAC3574

851. 8-methyl-3-hydroxy-nonanoyl-ACP <==> h2o + 8-methyl-trans-non-2-enoyl-ACP (R1297)
   8-methyl-3-hydroxy-nonanoyl-ACP ⇌ H2O + 8-methyl-trans-non-2-enoyl-ACP  (cytoplasm)
   Genes: CAC3571

852. h + octACP + malACP --> co2 + 3oxdeACP + ACP (R0732)
   H+ + Malonyl-acyl-carrierprotein- + Octanoyl-ACP → CO2 + ACP + 3-oxodecanoyl-acp  (cytoplasm)
   Genes: CAC2008 and CAC3578 or CAC3573 and CAC3578

853. nadp + 3hdeACP <==> nadph + h + 3oxdeACP (R0949)
   NADP + (R)-3-Hydroxydecanoyl-[acyl-carrier protein] ⇌ H+ + NADPH + 3-oxodecanoyl-acp  (cytoplasm)
   Genes: CAC2626 or CAC3462 or CAC3574

854. h + ddcaACP + malACP  --> co2 + 3oxtdACP + ACP (R1752)
   H+ + Dodecanoyl-ACP + Malonyl-acyl-carrierprotein- → CO2 + ACP + 3-oxotetradecanoyl-acp  (cytoplasm)

855. h + decACP + malACP  --> co2 + 3oxddACP + ACP (R1754)
   H+ + Malonyl-acyl-carrierprotein- + Decanoyl-ACP → CO2 + ACP + 3-oxododecanoyl-acp  (cytoplasm)

856. h + octACP + malACP  --> co2 + 3oxdeACP + ACP (R1756)
   H+ + Malonyl-acyl-carrierprotein- + Octanoyl-ACP → CO2 + ACP + 3-oxodecanoyl-acp  (cytoplasm)

857. h + hexACP + malACP  --> co2 + 3oxocACP + ACP (R1758)
   H+ + Malonyl-acyl-carrierprotein- + Hexanoyl-ACP → CO2 + ACP + 3-oxooctanoyl-acp  (cytoplasm)

858. h + malACP + butACP  --> co2 + 3oxhACP + ACP (R1760)
   H+ + Malonyl-acyl-carrierprotein- + Butyryl-ACP → CO2 + ACP + 3-Oxohexanoyl-[acp]  (cytoplasm)

859. h + malACP + acACP  --> co2 + actACP + ACP (R1762)
   H+ + Malonyl-acyl-carrierprotein- + Acetyl-ACP → CO2 + ACP + Acetoacetyl-ACP  (cytoplasm)

860. fad + tdcoa  <==> fadh2 + td2coa (R1770)
   FAD + Myristoyl-CoA ⇌ FADH2 + (2E)-Tetradecenoyl-CoA  (cytoplasm)

861. 3htdcoa <==> h2o + td2coa (R0737)
   (S)-3-Hydroxytetradecanoyl-CoA ⇌ H2O + (2E)-Tetradecenoyl-CoA  (cytoplasm)
   Genes: CAC2012 or CAC2016

862. tdeACP + 1tdec7eg3p --> ACP + pa141 (R0325)
   Tetradecenoyl-ACP + 1-tetradec-7-enoyl-sn-glycerol 3-phosphate → ACP + 1,2-ditetradec-7-enoyl-sn-glycerol 3-phosphate  (cytoplasm)
   Genes: CAC0965

863. atp + 12dgr141 <==> adp + pa141 (R0414)
   ATP + 1,2-Diacyl-sn-glycerol ditetradec-7-enoyl ⇌ ADP + 1,2-ditetradec-7-enoyl-sn-glycerol 3-phosphate  (cytoplasm)
   Genes: CAC1294

864. itp + tag6p-D -->  idp + tagdp-D (R0144)
   D-Tagatose 6-phosphate + ITP → D-Tagatose 1,6-biphosphate + IDP  (cytoplasm)
   Genes: CAC0517

865. atp + tag6p-D <==> adp + tagdp-D (R1108)
   ATP + D-Tagatose 6-phosphate → ADP + D-Tagatose 1,6-biphosphate  (cytoplasm)
   Genes: CAC2951 or CAC0232 or CAC0517

866. h + acgam + Protein N-pros-phosphohistidine <==> acgam6p + Protein histidine (R1692)
   H+ + Protein N-pros-phosphohistidine + N-Acetyl-D-glucosamine ⇌ Protein histidine + N-Acetyl-D-glucosamine 6-phosphate  (cytoplasm)

867. h2o + acmum6p <==> lac-D + acgam6p (R0059)
   H2O + MurNAc 6-phosphate ⇌ D-Lactate + N-Acetyl-D-glucosamine 6-phosphate  (cytoplasm)
   Genes: CAC0175

868. lac-L <==> lac-D (R1695)
   L-Lactate ⇌ D-Lactate  (cytoplasm)

869. h + malt + Protein N-pros-phosphohistidine <==> malt6p + Protein histidine (R1699)
   H+ + Protein N-pros-phosphohistidine + Maltose ⇌ Protein histidine + maltose-6-phosphate  (cytoplasm)

870. h2o + malt6p <==> glc-D + g6p (R1277)
   H2O + maltose-6-phosphate → D-Glucose + D-glucose-6-phosphate  (cytoplasm)
   Genes: CAC3426 or CAC0533

871. (2) glc-D + Levan <==> (2) sucr (R0620)
   2 D-Glucose + Levan ⇌ 2 Sucrose  (cytoplasm)
   Genes: CAC1772

872. h2o + sucr <==> glc-D + fru (R0120)
   H2O + Sucrose → D-Fructose + D-Glucose  (cytoplasm)
   Genes: CAC0425

873. h2o + lcts <==> glc-D + gal (R0930)
   H2O + LACT ⇌ D-Glucose + Galactose  (cytoplasm)
   Genes: CAC2514

874. pi + h + tre <==> glc-D + g1p-B (R0996)
   H+ + Phosphate + TRHL ⇌ D-Glucose + beta-D-Glucose 1-phosphate  (cytoplasm)
   Genes: CAC2685 Closed in the default model.

875. h2o + madg <==> glc-D + meoh (R1357)
   H2O + alpha-Methyl-D-glucoside ⇌ D-Glucose + Methanol  (cytoplasm)
   Genes: CAP0010 or CAC1084 or CAC0385

876. h2o + mbdg <==> glc-D + meoh (R1358)
   H2O + beta-Methylglucoside ⇌ D-Glucose + Methanol  (cytoplasm)
   Genes: CAP0010 or CAC1084 or CAC0385

877. h2o + D-Glucoside <==> glc-D + ROH (R1510)
   H2O + D-Glucoside ⇌ D-Glucose + ROH  (cytoplasm)

878. h2o + Cyanoglycoside <==> glc-D + Cyanohydrin (R1526)
   H2O + Cyanoglycoside ⇌ D-Glucose + Cyanohydrin  (cytoplasm)

879. (2) h2o + Galactan <==> (4) gal (R0929)
   2 H2O + Galactan ⇌ 4 Galactose  (cytoplasm)
   Genes: CAC2514

880. atp + gal <==> adp + gal1p (R1115)
   ATP + Galactose → ADP + D-Galactose 1-phosphate  (cytoplasm)
   Genes: CAC2959

881. h2o + stchs <==> fru + Manninotriose (R0119)
   H2O + Stachyose ⇌ D-Fructose + Manninotriose  (cytoplasm)
   Genes: CAC0425

882. h2o + raffin <==> fru + melib (R0122)
   H2O + Melitose ⇌ D-Fructose + Melibiose  (cytoplasm)
   Genes: CAC0425

883. atp + fru <==> adp + f6p (R0529)
   ATP + D-Fructose → ADP + D-fructose-6-phosphate  (cytoplasm)
   Genes: CAC1523 or CAC0424

884. h2o + suc6p <==> pi + sucr + h (R1500)
   H2O + 6-Phosphosucrose ⇌ H+ + Phosphate + Sucrose  (cytoplasm)

885. h + tre + Protein N-pros-phosphohistidine <==> tre6p + Protein histidine (R1715)
   H+ + Protein N-pros-phosphohistidine + TRHL ⇌ Protein histidine + Trehalose 6-phosphate  (cytoplasm)

886. h2o + tre6p <==> glc-D + g6p (R0155)
   H2O + Trehalose 6-phosphate → D-Glucose + D-glucose-6-phosphate  (cytoplasm)
   Genes: CAC0533

887. h2o + tre6p <==> pi + tre + h (R1497)
   H2O + Trehalose 6-phosphate ⇌ H+ + Phosphate + TRHL  (cytoplasm)

888. h + acmum + Protein N-pros-phosphohistidine <==> Protein histidine + acmum6p (R1724)
   H+ + Protein N-pros-phosphohistidine + N-Acetylmuramate ⇌ Protein histidine + MurNAc 6-phosphate  (cytoplasm)

889. h + pi + starch <==> g1p + 14glun (R1601)
   H+ + Phosphate + Starch ⇌ Glucose-1-phosphate + Amylose  (cytoplasm)

890. adpglc + glycogenb <==> adp + glycogen (R0832)
   glycogen(n-1) + ADPglucose ⇌ ADP + Glycogen  (cytoplasm)
   Genes: CAC2239 Closed in the default model.

891. (1000) adpglc --> (1000) adp + cpde0002 (R1439)
   1000 ADPglucose → 1000 ADP + cpde0002  (cytoplasm)

892. h2o + (2) nad + udpg <==> (2) nadh + (3) h + udpglcur (R1249)
   2 NAD + H2O + UDP-glucose ⇌ 2 NADH + 3 H+ + UDPglucuronate  (cytoplasm)
   Genes: CAC3310

893. udpg + 12dgr180 <==> udp + Monoglucosyl-1,2 distearoylglycerol (R1628)
   1,2-Diacyl-sn-glycerol dioctadecanoyl + UDP-glucose ⇌ UDP + Monoglucosyl-1,2 distearoylglycerol  (cytoplasm)

894. udpg + Monoglucosyl-1,2 distearoylglycerol <==> udp + Diglucosyl-1,2 distearoylglycerol (R1631)
   UDP-glucose + Monoglucosyl-1,2 distearoylglycerol ⇌ UDP + Diglucosyl-1,2 distearoylglycerol  (cytoplasm)

895. udpg + 1,2-Diisoheptadecanoyl-sn-glycerol <==> udp + Monoglucosyl-1,2 diisoheptadecanoylglycerol (R1629)
   1,2-Diisoheptadecanoyl-sn-glycerol + UDP-glucose ⇌ UDP + Monoglucosyl-1,2 diisoheptadecanoylglycerol  (cytoplasm)

896. udpg + Monoglucosyl-1,2 diisoheptadecanoylglycerol <==> udp + Diglucosyl-1,2 diisoheptadecanoylglycerol (R1632)
   UDP-glucose + Monoglucosyl-1,2 diisoheptadecanoylglycerol ⇌ UDP + Diglucosyl-1,2 diisoheptadecanoylglycerol  (cytoplasm)

897. udpg + 1,2-Dianteisoheptadecanoyl-sn-glycerol <==> udp + Monoglucosyl-1,2 dianteisoheptadecanoylglycerol (R1630)
   1,2-Dianteisoheptadecanoyl-sn-glycerol + UDP-glucose ⇌ UDP + Monoglucosyl-1,2 dianteisoheptadecanoylglycerol  (cytoplasm)

898. udpg + Monoglucosyl-1,2 dianteisoheptadecanoylglycerol <==> udp + Diglucosyl-1,2 dianteisoheptadecanoylglycerol (R1633)
   UDP-glucose + Monoglucosyl-1,2 dianteisoheptadecanoylglycerol ⇌ UDP + Diglucosyl-1,2 dianteisoheptadecanoylglycerol  (cytoplasm)

899. atp + nh4 + utp <==> adp + pi + ctp + (2) h (R1075)
   NH3 + UTP + ATP → 2 H+ + Phosphate + CTP + ADP  (cytoplasm)
   Genes: CAC2892

900. h2o + utp --> ppi + ump (R1216)
   H2O + UTP → PPi + UMP  (cytoplasm)
   Genes: CAC3212 Closed in the default model.

901. atp + udp <==> adp + utp (R1536)
   ATP + UDP ⇌ UTP + ADP  (cytoplasm)

902. gln-L + chor --> pyr + glu-L + h + anth (R1182)
   L-Glutamine + Chorismate → Pyruvate + H+ + L-Glutamate + Anthranilate  (cytoplasm)
   Genes: CAC3162 and CAC3163

903. atp + (1) h + leu-L + trnaleu <==> ppi + amp + leutrna (R0184)
   H+ + ATP + L-Leucine + tRNA(Leu) ⇌ PPi + AMP + L-Leucyl-tRNA  (cytoplasm)
   Genes: CAC0646

904. ru5p-D <==> xu5p-D (R0594)
   D-Ribulose5-phosphate ⇌ D-Xylulose5-phosphate  (cytoplasm)
   Genes: CAC1730

905. atp + xylu-D <==> adp + xu5p-D (R0939)
   ATP + D-Lyxulose ⇌ ADP + D-Xylulose5-phosphate  (cytoplasm)
   Genes: CAC2612

906. ru5p-D --> for + h + db4p (R0177)
   D-Ribulose5-phosphate → H+ + Formate + 3-4-dihydroxy-2-butanone4-phosphate  (cytoplasm)
   Genes: CAC0592

907. coa + 2obut <==> for + ppcoa (R0350)
   CoA + 2-Oxobutyrate ⇌ Formate + Propionyl-CoA  (cytoplasm)
   Genes: CAC0980

908. h2o + Formamidopyrimidine nucleoside triphosphate <==> for + h + 2,5-Diaminopyrimidine nucleoside triphosphate (R1340)
   H2O + Formamidopyrimidine nucleoside triphosphate ⇌ H+ + Formate + 2,5-Diaminopyrimidine nucleoside triphosphate  (cytoplasm)
   Genes: CAC3626

909. h2o + frmd <==> nh4 + for (R1507)
   H2O + Formamide ⇌ NH3 + Formate  (cytoplasm)

910. nad + for --> nadh + co2 (R1562)
   NAD + Formate → NADH + CO2  (cytoplasm)

911. 2,5-Diaminopyrimidine nucleoside triphosphate <==> 2,5-Diamino-6-(5-triphosphoryl-3,4-trihydroxy-2-oxopentyl)- amino-4-oxopyrimidine (R1342)
   2,5-Diaminopyrimidine nucleoside triphosphate ⇌ 2,5-Diamino-6-(5'-triphosphoryl-3',4'-trihydroxy-2'-oxopentyl)- amino-4-oxopyrimidine  (cytoplasm)
   Genes: CAC3626

912. 2,5-Diamino-6-(5-triphosphoryl-3,4-trihydroxy-2-oxopentyl)- amino-4-oxopyrimidine --> h2o + ahdt (R1343)
   2,5-Diamino-6-(5'-triphosphoryl-3',4'-trihydroxy-2'-oxopentyl)- amino-4-oxopyrimidine → H2O + 7,8-Dihydroneopterin 3'-triphosphate  (cytoplasm)
   Genes: CAC3626

913. h2o + ahdt --> ppi  + dhpmp (R0371)
   H2O + 7,8-Dihydroneopterin 3'-triphosphate → PPi + Dihydroneopterin phosphate  (cytoplasm)
   Genes: CAC1003 and CAC1729 and CAC1736 and CAC2137 and CAC2674 and CAC2687 and CAC2828 and CAC3396 and CAC3715

914. h + pi + dhnpt <==> h2o + dhpmp (R0370)
   H+ + Phosphate + Dihydroneopterin ⇌ H2O + Dihydroneopterin phosphate  (cytoplasm)
   Genes: CAC1003 and CAC1729 and CAC1736 and CAC2137 and CAC2674 and CAC2687 and CAC2828 and CAC3396 and CAC3715

915. (3) h2o + ahdt --> (3) pi + (3) h + dhnpt (R1093)
   3 H2O + 7,8-Dihydroneopterin 3'-triphosphate → 3 H+ + 3 Phosphate + Dihydroneopterin  (cytoplasm)
   Genes: CAC2925

916. dhnpt <==> gcald + 6hmhpt (R1100)
   Dihydroneopterin ⇌ 6-hydroxymethyl dihydropterin + Glycolaldehyde  (cytoplasm)
   Genes: CAC2927

917. h2o + air <==> (0.5) o2 + pi + (2) h + gcald + 4ahmmp (R1141)
   2 H+ + Phosphate + 0.5 O2 + Glycolaldehyde + Toxopyrimidine → H2O + AIR  (cytoplasm)
   Genes: CAC3014

918. h2o + nad + gcald <==> nadh + (2) h + glyclt (R1485)
   NAD + H2O + Glycolaldehyde ⇌ NADH + 2 H+ + Glycolate  (cytoplasm)

919. nadp + glyclt <==> nadph + glx + h (R1584)
   NADP + Glycolate ⇌ Glyoxalate + H+ + NADPH  (cytoplasm) Closed in the default model.

920. 4abz + 6hmhpt <==> h2o + dhpt (R1096)
   ABEE + 6-hydroxymethyl dihydropterin ⇌ H2O + Dihydropteroate  (cytoplasm)
   Genes: CAC2926

921. atp + 6hmhpt <==> amp + 6hmhptpp (R1101)
   ATP + 6-hydroxymethyl dihydropterin ⇌ AMP + 2-Amino-4-hydroxy-6-hydroxymethyl-7-8-dihydropteridinediphosphate  (cytoplasm)
   Genes: CAC2927

922. 4abz + 6hmhptpp --> ppi + dhpt (R1097)
   ABEE + 2-Amino-4-hydroxy-6-hydroxymethyl-7-8-dihydropteridinediphosphate → PPi + Dihydropteroate  (cytoplasm)
   Genes: CAC2926

923. ahdt <==> h + pppi + 6pthp (R1731)
   7,8-Dihydroneopterin 3'-triphosphate ⇌ H+ + Triphosphate + 6-Pyruvoyltetrahydropterin  (cytoplasm)
   Genes: CAC2585 or CAC3624

924. amp + h + pppi <==> adp + ppi (R1166)
   H+ + AMP + Triphosphate ⇌ PPi + ADP  (cytoplasm)
   Genes: CAC3112

925. atp + cbi <==> pppi + adocbi (R1557)
   ATP + Cobinamide ⇌ Adenosyl cobinamide + Triphosphate  (cytoplasm)

926. atp + co1dam <==> pppi + adcobdam (R1782)
   ATP + Cob(I)yrinate diamide ⇌ Adenosyl cobyrinate diamide + Triphosphate  (cytoplasm)

927. atp + appl + adcobhex <==> adp + pi + h + adocbi (R0165)
   ATP + 1-Aminopropan-2-ol + Adenosylcobyric acid ⇌ H+ + Phosphate + ADP + Adenosyl cobinamide  (cytoplasm)
   Genes: CAC0582

928. atp + adocbi <==> adp + h + adocbip (R0476)
   ATP + Adenosyl cobinamide ⇌ H+ + ADP + Adenosyl cobinamide phosphate  (cytoplasm)
   Genes: CAC1383

929. atp + applp + adcobhex <==> adp + pi + (2) h + adocbip (R0166)
   ATP + Adenosylcobyric acid + (R)-1-Aminopropan-2-yl phosphate ⇌ 2 H+ + Phosphate + ADP + Adenosyl cobinamide phosphate  (cytoplasm)
   Genes: CAC0582

930. gtp + adocbi <==> gdp + h + adocbip (R0477)
   GTP + Adenosyl cobinamide ⇌ H+ + GDP + Adenosyl cobinamide phosphate  (cytoplasm)
   Genes: CAC1383 Closed in the default model.

931. gtp + h + adocbip <==> ppi + agdpcbi (R0478)
   H+ + GTP + Adenosyl cobinamide phosphate ⇌ PPi + Adenosylcobinamide-GDP  (cytoplasm)
   Genes: CAC1383

932. pi + h + ppcoa <==> coa + ppap (R0600)
   H+ + Phosphate + Propionyl-CoA ⇌ CoA + Propionyl phosphate  (cytoplasm)
   Genes: CAC1742

933. atp + h + ppa <==> adp + ppap (R1540)
   H+ + ATP + Propionate ⇌ ADP + Propionyl phosphate  (cytoplasm)

934. 4r5au + db4p <==> (2) h2o + pi + h + dmlz (R0178)
   4--1-D-Ribitylamino-5-aminouracil + 3-4-dihydroxy-2-butanone4-phosphate ⇌ H+ + Phosphate + 2 H2O + 6-7-Dimethyl-8--1-D-ribityllumazine  (cytoplasm)
   Genes: CAC0593

935. (2) dmlz --> ribflv + 4r5au (R0172)
   2 6-7-Dimethyl-8--1-D-ribityllumazine → Riboflavin + 4--1-D-Ribitylamino-5-aminouracil  (cytoplasm)
   Genes: CAC0591

936. atp + ribflv <==> adp + fmn (R0648)
   ATP + Riboflavin ⇌ ADP + FMN  (cytoplasm)
   Genes: CAC1806

937. atp + fmn --> ppi + fad (R0647)
   ATP + FMN → PPi + FAD  (cytoplasm)
   Genes: CAC1806

938. fmnh2 + (2) co2dam <==> fmn + (2) h + (2) co1dam (R1785)
   2 Cob(II)yrinate diamide + FMNH2 ⇌ 2 H+ + FMN + 2 Cob(I)yrinate diamide  (cytoplasm)

939. atp + 4r5au --> h2o + adp  + 5apru (R1555)
   ATP + 4--1-D-Ribitylamino-5-aminouracil → H2O + ADP + 5-Amino-6--5-phosphoribosylaminouracil  (cytoplasm)

940. nadp + 5aprbu <==> nadph + h + 5apru (R0170)
   NADP + 5-Amino-6--5-phosphoribitylaminouracil ⇌ H+ + NADPH + 5-Amino-6--5-phosphoribosylaminouracil  (cytoplasm)
   Genes: CAC0590

941. atp + rbl-D <==> adp + ru5p-D (R0442)
   ATP + D-Ribulose ⇌ ADP + D-Ribulose5-phosphate  (cytoplasm)
   Genes: CAC1344

942. nadp + Ribitol 5-phosphate <==> nadph + (1) h + ru5p-D (R1586)
   NADP + Ribitol 5-phosphate ⇌ H+ + NADPH + D-Ribulose5-phosphate  (cytoplasm)

943. 26dap-LL <==> 26dap-M (R0947)
   LL-2,6-Diaminopimelate ⇌ meso-2,6-Diaminopimelate  (cytoplasm)
   Genes: CAC2624

944. h + 26dap-M --> co2 + lys-L (R0182)
   H+ + meso-2,6-Diaminopimelate → CO2 + L-Lysine  (cytoplasm)
   Genes: CAC0608

945. lys-L + h --> co2 + 15dap (R0862)
   H+ + L-Lysine → CO2 + Cadaverine  (cytoplasm)
   Genes: CAC2338 or CAC0297

946. atp + thmpp <==> adp + thmtp (R1538)
   ATP + TPP ⇌ ADP + Thiamin triphosphate  (cytoplasm)

947. dgtp + uri <==>  ump + dgdp (R0194)
   dGTP + Uridine → dGDP + UMP  (cytoplasm)
   Genes: CAC0672

948. atp + dgmp <==> adp + dgdp (R0583)
   ATP + dGMP ⇌ ADP + dGDP  (cytoplasm)
   Genes: CAC1718

949. dgtp + Cytidine <==> cmp  + dgdp (R0195)
   dGTP + Cytidine → CMP + dGDP  (cytoplasm)
   Genes: CAC0672

950. h2o + dgtp --> ppi + dgmp (R1217)
   H2O + dGTP → PPi + dGMP  (cytoplasm)
   Genes: CAC3212

951. h2o + dgmp --> pi + h + dgsn (R0694)
   H2O + dGMP → H+ + Phosphate + Deoxyguanosine  (cytoplasm)
   Genes: CAC1963 or CAC0353 Closed in the default model.

952. atp + dgsn <==> adp  + dgmp (R1546)
   ATP + Deoxyguanosine ⇌ ADP + dGMP  (cytoplasm)

953. gtp + trdrd --> h2o + dgtp + trdox (R0394)
   trdrd + GTP → H2O + trdox + dGTP  (cytoplasm)
   Genes: CAC1209 or CAC0480

954. atp + trdrd --> h2o + datp + trdox (R0395)
   trdrd + ATP → H2O + trdox + dATP  (cytoplasm)
   Genes: CAC1209 or CAC0480 Closed in the default model.

955. datp + Cytidine <==> cmp  + dadp (R0192)
   dATP + Cytidine → CMP + dADP  (cytoplasm)
   Genes: CAC0672

956. h2o2 + trdrd --> (2) h2o + trdox (R0544)
   trdrd + H2O2 → 2 H2O + trdox  (cytoplasm)
   Genes: CAC1547 or CAC3083 or CAC0824

957. tsul + acser + trdrd <==> ac + so3 + cys-L + trdox (R0828)
   trdrd + H2S2O3 + O-Acetyl-L-serine → trdox + Sulfite + Acetate + L-Cysteine  (cytoplasm)
   Genes: CAC2235

958. fad + amp + so3 <==> aps + fadh2 (R0045)
   Sulfite + AMP + FAD ⇌ APS + FADH2  (cytoplasm)
   Genes: CAC0104 and CAC0105

959. atp + aps <==> adp + paps (R0041)
   ATP + APS ⇌ ADP + 3-phosphoadenylylsulfate  (cytoplasm)
   Genes: CAC0103

960. paps + trdrd --> pap + so3 + trdox (R1645)
   trdrd + 3-phosphoadenylylsulfate → trdox + Sulfite + Adenosine 3-5-bisphosphate  (cytoplasm)

961. (3) nadph + (4) h + so3 --> (3) h2o + (3) nadp + h2s (R1460)
   4 H+ + 3 NADPH + Sulfite → 3 NADP + 3 H2O + H2S  (cytoplasm)

962. atp + so4 + h <==> ppi + aps (R0047)
   H+ + ATP + Sulfate ⇌ PPi + APS  (cytoplasm)
   Genes: CAC0109 and CAC0110 Closed in the default model.

963. h2o + atp + gtp + so4 <==> pi + ppi + gdp + aps (R0048)
   H2O + ATP + Sulfate + GTP ⇌ Phosphate + PPi + APS + GDP  (cytoplasm)
   Genes: CAC0109 and CAC0110

964. adp + trdrd --> h2o + dadp + trdox (R1241)
   trdrd + ADP → H2O + trdox + dADP  (cytoplasm)
   Genes: CAC3276 and CAC3277

965. udp + trdrd --> h2o + dudp + trdox (R1243)
   trdrd + UDP → H2O + trdox + dUDP  (cytoplasm)
   Genes: CAC3276 and CAC3277

966. tsul + trdrd + acser --> ac + so3 + cys-L + trdox (R1657)
   trdrd + H2S2O3 + O-Acetyl-L-serine → trdox + Sulfite + Acetate + L-Cysteine  (cytoplasm)

967. tsul + trdrd + achms --> ac + so3 + hcys-L + trdox (R1658)
   trdrd + H2S2O3 + O-Acetyl-L-homoserine → trdox + Sulfite + Acetate + Homocysteine  (cytoplasm)

968. C15811 + C15813 <==> C15814 (R1743)
   C15813 + C15811 ⇌ C15814  (cytoplasm)

969. C15814 <==> C15815 (R1744)
   C15814 ⇌ C15815  (cytoplasm)

970. acser + seln --> ac + h + scys-L (R1713)
   O-Acetyl-L-serine + Selenide → H+ + Acetate + L-Selenocysteine  (cytoplasm)

971. scys-L + O-Phosphorylhomoserine <==> pi + L-Selenocystathionine + (1) h (R1660)
   L-Selenocysteine + O-Phosphorylhomoserine ⇌ H+ + Phosphate + L-Selenocystathionine  (cytoplasm)

972. achms + scys-L --> ac + h + L-Selenocystathionine (R1714)
   O-Acetyl-L-homoserine + L-Selenocysteine → H+ + Acetate + L-Selenocystathionine  (cytoplasm)

973. suchms + scys-L <==> succ + (1) h + L-Selenocystathionine (R1716)
   O-Succinyl-L-homoserine + L-Selenocysteine → H+ + Succinate + L-Selenocystathionine  (cytoplasm)

974. glu5sa --> h2o + h + 1pyr5c (R1721)
   L-Glutamate5-semialdehyde → H+ + H2O + 1-Pyrroline-5-carboxylate  (cytoplasm)

975. nad + pro-L <==> nadh + h + 1pyr5c (R1234)
   NAD + L-Proline ⇌ NADH + H+ + 1-Pyrroline-5-carboxylate  (cytoplasm)
   Genes: CAC3252

976. nadp + pro-L <==> nadph + h + 1pyr5c (R1235)
   NADP + L-Proline ⇌ H+ + NADPH + 1-Pyrroline-5-carboxylate  (cytoplasm)
   Genes: CAC3252 Closed in the default model.

977. 4adcho --> pyr + h + 4abz (R1736)
   ADC → Pyruvate + H+ + ABEE  (cytoplasm)

978. eig3p --> h2o + imacp (R0306)
   D-erythro-imidazol-glycerol-phosphate → H2O + imidazole acetol-phosphate  (cytoplasm)
   Genes: CAC0938

979. h2o + 5prdmbz --> pi + h + rdmbzi (R0480)
   H2O + alpha-Ribazole 5'-phosphate → H+ + Phosphate + alpha-Ribazole  (cytoplasm)
   Genes: CAC1385

980. 2dr1p <==> 2dr5p (R0760)
   deoxyribose-1-phosphate ⇌ deoxyribose-5-phosphate  (cytoplasm)
   Genes: CAC2065

981. (3) h + nadph + fol --> nadp + thf (R1133)
   3 H+ + NADPH + Folate → NADP + Tetrahydrofolate  (cytoplasm)
   Genes: CAC3004

982. nadp + pant-R <==> nadph + h + 2dhp (R0555)
   NADP + Pantoate ⇌ H+ + NADPH + 2-Dehydropantoate  (cytoplasm)
   Genes: CAC1605 or CAC0091 or CAC2937

983. h + alac-S --> co2 + actn-R (R1659)
   H+ + ALCTT → CO2 + ACTN  (cytoplasm)

984. h2o + (2) h + urea --> co2 + (2) nh4 (R1471)
   2 H+ + H2O + Urea → 2 NH3 + CO2  (cytoplasm)

985. arg-L + h --> co2 + agm (R0863)
   H+ + L-Arginine → CO2 + Agmatine  (cytoplasm)
   Genes: CAC2338 or CAC0297

986. h2o + succoa + thdp <==> coa + sl2a6o (R0889)
   H2O + Succinyl-CoA + tetrahydrodipicolinate ⇌ CoA + N-Succinyl-L-2-amino-6-oxopimelate  (cytoplasm)
   Genes: CAC2381

987. nad + coa + 4mop <==> nadh + co2 + ivcoa (R1560)
   NAD + CoA + 4MOP ⇌ NADH + CO2 + Isovaleryl-CoA  (cytoplasm)

988. nad + 4hdxbutn <==> nadh + h + sucsal (R0545)
   NAD + 4-Hydroxybutanoate ⇌ NADH + H+ + 4-Oxobutanoate  (cytoplasm)
   Genes: CAC1574

989. h2o + atp + cobalt2 + hgbam <==> adp + pi + (2) h + co2dam (R1784)
   H2O + ATP + Co2+ + Hydrogenobyrinate diamide ⇌ 2 H+ + Phosphate + ADP + Cob(II)yrinate diamide  (cytoplasm)

990. h + msa --> co2 + acald (R1656)
   H+ + 3-Oxopropanoate → CO2 + Acetaldehyde  (cytoplasm)

991. h2o + gam6p --> nh4 + f6p (R0063)
   H2O + D-Glucosamine phosphate → NH3 + D-fructose-6-phosphate  (cytoplasm)
   Genes: CAC0187 Closed in the default model.

992. gam1p <==> gam6p (R0133)
   D-Glucosamine1-phosphate ⇌ D-Glucosamine phosphate  (cytoplasm)
   Genes: CAC0484

993. h2o + nicrnt --> pi + h + Nicotinate D-ribonucleoside (R0701)
   H2O + Nicotinate ribonucleotide → H+ + Phosphate + Nicotinate D-ribonucleoside  (cytoplasm)
   Genes: CAC1963 or CAC0353 Closed in the default model.

994. h2o + nmn <==> nh4 + nicrnt (R1506)
   H2O + Nicotinamide ribonucleotide ⇌ NH3 + Nicotinate ribonucleotide  (cytoplasm)

995. nadph + h + 5-methyl-3-oxo-hexanoyl-ACP <==> nadp + 5-methyl-3-hydroxy-hexanoyl-ACP (R0973)
   H+ + NADPH + 5-methyl-3-oxo-hexanoyl-ACP ⇌ NADP + 5-methyl-3-hydroxy-hexanoyl-ACP  (cytoplasm)
   Genes: CAC2626 or CAC3462 or CAC3574

996. 5-methyl-3-hydroxy-hexanoyl-ACP <==> h2o + 5-methyl-trans-hex-2-enoyl-ACP (R1303)
   5-methyl-3-hydroxy-hexanoyl-ACP ⇌ H2O + 5-methyl-trans-hex-2-enoyl-ACP  (cytoplasm)
   Genes: CAC3571

997. nadph + h + 5-methyl-trans-hex-2-enoyl-ACP --> nadp + 5-methyl-hexanoyl-ACP (R1579)
   H+ + NADPH + 5-methyl-trans-hex-2-enoyl-ACP → NADP + 5-methyl-hexanoyl-ACP  (cytoplasm)

998. nadph + h + 4-methyl-3-oxo-hexanoyl-ACP <==> nadp + 4-methyl-3-hydroxy-hexanoyl-ACP (R0957)
   H+ + NADPH + 4-methyl-3-oxo-hexanoyl-ACP ⇌ NADP + 4-methyl-3-hydroxy-hexanoyl-ACP  (cytoplasm)
   Genes: CAC2626 or CAC3462 or CAC3574

999. 4-methyl-3-hydroxy-hexanoyl-ACP <==> h2o + 4-methyl-trans-hex-2-enoyl-ACP (R1305)
   4-methyl-3-hydroxy-hexanoyl-ACP ⇌ H2O + 4-methyl-trans-hex-2-enoyl-ACP  (cytoplasm)
   Genes: CAC3571

1000. nadph + h + 4-methyl-trans-hex-2-enoyl-ACP --> nadp + 4-methyl-hexanoyl-ACP (R1575)
   H+ + NADPH + 4-methyl-trans-hex-2-enoyl-ACP → NADP + 4-methyl-hexanoyl-ACP  (cytoplasm)

1001. nadph + h + 4-methyl-3-oxo-pentanoyl-ACP <==> nadp + 4-methyl-3-hydroxy-pentanoyl-ACP (R0963)
   H+ + NADPH + 4-methyl-3-oxo-pentanoyl-ACP ⇌ NADP + 4-methyl-3-hydroxy-pentanoyl-ACP  (cytoplasm)
   Genes: CAC2626 or CAC3462 or CAC3574

1002. 4-methyl-3-hydroxy-pentanoyl-ACP <==> h2o + 4-methyl-trans-pent-2-enoyl-ACP (R1310)
   4-methyl-3-hydroxy-pentanoyl-ACP ⇌ H2O + 4-methyl-trans-pent-2-enoyl-ACP  (cytoplasm)
   Genes: CAC3571

1003. 2pg <==> h2o + pep (R0243)
   2-Phospho-D-glycerate ⇌ H2O + Phosphoenolpyruvate  (cytoplasm)
   Genes: CAC0713

1004. pep + skm5p <==> pi + h + 3psme (R0284)
   Phosphoenolpyruvate + 3-phosphoshikimate ⇌ H+ + Phosphate + 5-O--1-Carboxyvinyl-3-phosphoshikimate  (cytoplasm)
   Genes: CAC0895

1005. 3psme --> pi + h + chor (R0286)
   5-O--1-Carboxyvinyl-3-phosphoshikimate → H+ + Phosphate + Chorismate  (cytoplasm)
   Genes: CAC0896

1006. chor --> pphn (R0400)
   Chorismate → Prephenate  (cytoplasm)
   Genes: CAC1234

1007. h + pphn --> h2o + co2 + phpyr (R0069)
   H+ + Prephenate → H2O + CO2 + Phenylpyruvate  (cytoplasm)
   Genes: CAC0217

1008. nad + pphn --> nadh + co2 + 34hpp (R0280)
   NAD + Prephenate → NADH + CO2 + p-hydroxyphenylpyruvate  (cytoplasm)
   Genes: CAC0893

1009. nh4 + chor --> h2o + pyr + h + anth (R1183)
   NH3 + Chorismate → Pyruvate + H+ + H2O + Anthranilate  (cytoplasm)
   Genes: CAC3162 and CAC3163

1010. chor <==> ichor (R1701)
   Chorismate ⇌ Isochorismate  (cytoplasm)

1011. ichor --> pyr + salc (R1079)
   Isochorismate → Pyruvate + SALC  (cytoplasm)
   Genes: CAC2900 or CAC0699

1012. h2o + ichor --> pyr + 23ddhb (R1280)
   H2O + Isochorismate → Pyruvate + 2,3-Dihydroxy-2,3-dihydrobenzoate  (cytoplasm)
   Genes: CAC3465

1013. atp + pyr <==> adp + pep (R0379)
   ADP + Phosphoenolpyruvate → Pyruvate + ATP  (cytoplasm)
   Genes: CAC1036 or CAC0518

1014. ser-L <==> h2o + Dehydroalanine (R1652)
   L-Serine ⇌ H2O + Dehydroalanine  (cytoplasm)
   Genes: CAC0673 and CAC0674

1015. h2o + (2) nad + cbs_412 <==> (2) nadh + (1) h + his-L (R0301)
   2 NAD + H2O + L-Histidinal ⇌ 2 NADH + H+ + L-Histidine  (cytoplasm)
   Genes: CAC0937 Closed in the default model.

1016. h2o + nad + cbs_412 <==> nadh + (2) h + his-L (R0303)
   NAD + H2O + L-Histidinal ⇌ NADH + 2 H+ + L-Histidine  (cytoplasm)
   Genes: CAC0937

1017. his-L --> nh4 + urcan (R1432)
   L-Histidine → NH3 + Urocanate  (cytoplasm)

1018. 4izp <==> h2o + urcan (R1436)
   4-Imidazolone-5-propanoate ⇌ H2O + Urocanate  (cytoplasm)

1019. thr-L + atp  --> thrp + adp (R0456)
   ATP + L-Threonine → ADP + L-Threonine phosphate  (cytoplasm)
   Genes: CAC1371

1020. h + thrp --> co2 + applp (R0453)
   H+ + L-Threonine phosphate → CO2 + (R)-1-Aminopropan-2-yl phosphate  (cytoplasm)
   Genes: CAC1369

1021. nadh + h + hpyr --> nad + glyc-R (R1105)
   Hydroxypyruvate + NADH + H+ → NAD + Glycerate  (cytoplasm)
   Genes: CAC2945

1022. h + hpyr --> co2 + gcald (R1655)
   Hydroxypyruvate + H+ → CO2 + Glycolaldehyde  (cytoplasm)

1023. h2o + suchms --> nh4 + succ + h + 2obut (R0101)
   H2O + O-Succinyl-L-homoserine → H+ + NH3 + Succinate + 2-Oxobutyrate  (cytoplasm)
   Genes: CAC0390

1024. nad + 2hbut <==> nadh + h + 2obut (R1567)
   NAD + 2-Hydroxybutyrate ⇌ NADH + H+ + 2-Oxobutyrate  (cytoplasm)
   Genes: CAC0267 or CAC3552

1025. h2o + Cystathionine --> nh4 + pyr + hcys-L (R0106)
   H2O + Cystathionine → Pyruvate + NH3 + Homocysteine  (cytoplasm)
   Genes: CAC0391 or CAC2970

1026. h2o + Cystathionine --> nh4 + cys-L + 2obut (R0295)
   H2O + Cystathionine → NH3 + L-Cysteine + 2-Oxobutyrate  (cytoplasm)
   Genes: CAC0930

1027. h2o + h + adn --> nh4 + ins (R1140)
   H+ + H2O + Adenosine → NH3 + Inosine  (cytoplasm)
   Genes: CAC3005

1028. nadp + pre6b <==> nadph + h + pre6a (R0472)
   NADP + Precorrin 6B ⇌ H+ + NADPH + Precorrin 6A  (cytoplasm)
   Genes: CAC1381

1029. h + acac --> co2 + acetone (R1654)
   H+ + Acetoacetate → CO2 + Acetone  (cytoplasm)

1030. nadh + o2 + h + pre3a <==> h2o + nad + pre3b (R1780)
   NADH + H+ + O2 + Precorrin 3A ⇌ NAD + H2O + Precorrin 3B  (cytoplasm) Closed in the default model.

1031. h + pre8 <==> hgbyr (R0463)
   H+ + Precorrin 8 ⇌ Hydrogenobyrinate  (cytoplasm)
   Genes: CAC1376

1032. copre8 <==> cobya (R0464)
   Cobalt-precorrin 8 ⇌ Cobyrinate  (cytoplasm)
   Genes: CAC1376

1033. nadph + h + copre6 <==> nadp + codhpre6 (R0473)
   H+ + NADPH + Cobalt-precorrin 6 ⇌ NADP + Cobalt-precorrin 6B  (cytoplasm)
   Genes: CAC1381

1034. o2 + (4) h + (4) fe2 <==> (2) h2o + (4) fe3 (R1773)
   4 H+ + O2 + 4 Fe2+ ⇌ 2 H2O + 4 fe3  (cytoplasm)

1035. amp + (2) ficytc + Selenite <==> (2) focytc + Adenylylselenate + (2) h (R0043)
   AMP + 2 Cytochrome c3+ + Selenite ⇌ 2 H+ + Adenylylselenate + 2 Cytochrome c2+  (cytoplasm)
   Genes: CAC0104

1036. atp + Adenylylselenate <==> adp + (1) h + 3-Phosphoadenylylselenate (R0040)
   ATP + Adenylylselenate ⇌ H+ + ADP + 3'-Phosphoadenylylselenate  (cytoplasm)
   Genes: CAC0103

1037. atp + Selenate <==> ppi + Adenylylselenate (R1556)
   ATP + Selenate ⇌ PPi + Adenylylselenate  (cytoplasm)
   Genes: CAC0109 and CAC0110

1038. h2o + chitob <==> (2) acgam (R0061)
   H2O + Chitobiose ⇌ 2 N-Acetyl-D-glucosamine  (cytoplasm)
   Genes: CAC0182

1039. ppi + btamp --> atp + h + btn (R0067)
   PPi + Biotinyl-5-AMP → H+ + ATP + BIOT  (cytoplasm)
   Genes: CAC0212 or CAC0589

1040. h2o + 23camp <==> 3amp (R0089)
   H2O + 2',3'-Cyclic AMP ⇌ 3'-AMP  (cytoplasm)
   Genes: CAC0353

1041. h2o + 23cgmp <==> 3gmp (R0090)
   H2O + 2',3'-Cyclic GMP ⇌ Gp  (cytoplasm)
   Genes: CAC0353

1042. h2o + 23cump <==>  3ump (R0091)
   H2O + 2',3'-Cyclic UMP ⇌ 3'-UMP  (cytoplasm)
   Genes: CAC0353

1043. h2o + 23ccmp <==> 3cmp (R0092)
   H2O + 2',3'-Cyclic CMP ⇌ 3'-CMP  (cytoplasm)
   Genes: CAC0353

1044. h2o + NG,NG-Dimethyl-L-arginine --> citr-L + dma (R0096)
   H2O + NG,NG-Dimethyl-L-arginine → Citrulline + (CH3)2NH  (cytoplasm)
   Genes: CAC0376

1045. h2o + 2pglyc --> pi + h + glyclt (R0114)
   H2O + 2-Phosphoglycolate → H+ + Phosphate + Glycolate  (cytoplasm)
   Genes: CAC0418